# Intermediate filaments
Organism: Homo sapiens
Source: HPA subcellular, additional location

Members (31):
- ABL2, C1orf159, C6orf52, CLK3, COL9A3, CRP, DDX60, DMRTC1, DOLPP1, EIPR1, EXD2, KIAA1549, MARVELD3, MMP14, MTRR, NOL9, PHACTR4, PP2D1, SEC62, SH3RF1, SLC16A8, SLC1A6, TNNI2, TRIM52, VPS4B, ZDHHC12, ZFC3H1, ZNF131, ZNF132, ZNF404, ZNF619